Staphylococcus aureus N315 (BioModels MODEL2007150001): Aminoacyl-tRNA biosynthesis
Organism: Staphylococcus aureus
20 reactions and 21 genes.
The model assigns no subsystems; reactions are grouped by the KEGG pathway of their KEGG reaction, so a group may be only a fragment of its pathway.

1. L-Methionine:tRNAMet ligase (AMP-forming), EC 6.1.1.10
   ATP + L-Methionine + tRNA(Met) <=> AMP + Diphosphate + L-Methionyl-tRNA  (cytosol)
   Genes: SA0448

2. 10-Formyltetrahydrofolate:L-methionyl-tRNA N-formyltransferase, EC 2.1.2.9
   L-Methionyl-tRNA + 10-Formyltetrahydrofolate <=> Tetrahydrofolate + N-Formylmethionyl-tRNA  (cytosol)
   Genes: SA1059

3. L-Serine:tRNA(Ser) ligase (AMP-forming), EC 6.1.1.11
   ATP + L-Serine + tRNA(Ser) <=> AMP + Diphosphate + L-Seryl-tRNA(Ser)  (cytosol)
   Genes: SA0009

4. L-Aspartate:tRNA(Asp) ligase (AMP-forming), EC 6.1.1.12, 6.1.1.23
   tRNA(Asp) + L-Aspartate + ATP <=> L-Aspartyl-tRNA(Asp) + Diphosphate + AMP  (cytosol)
   Genes: SA1456

5. Glycine:tRNA(Gly) ligase (AMP-forming), EC 6.1.1.14
   ATP + Glycine + tRNA(Gly) <=> AMP + Diphosphate + Glycyl-tRNA(Gly)  (cytosol)
   Genes: SA1394

6. L-Proline:tRNA(Pro) ligase (AMP-forming), EC 6.1.1.15
   ATP + L-Proline + tRNA(Pro) <=> AMP + Diphosphate + L-Prolyl-tRNA(Pro)  (cytosol)
   Genes: SA1106

7. L-Cysteine:tRNA(Cys) ligase (AMP-forming), EC 6.1.1.16
   ATP + L-Cysteine + tRNA(Cys) <=> AMP + Diphosphate + L-Cysteinyl-tRNA(Cys)  (cytosol)
   Genes: SA0488

8. L-Glutamate:tRNA(Glu) ligase (AMP-forming), EC 6.1.1.17, 6.1.1.24
   tRNA(Glu) + L-Glutamate + ATP <=> L-Glutamyl-tRNA(Glu) + Diphosphate + AMP  (cytosol)
   Genes: SA0486

9. L-Arginine:tRNA(Arg) ligase (AMP-forming), EC 6.1.1.19
   ATP + L-Arginine + tRNA(Arg) <=> AMP + Diphosphate + L-Arginyl-tRNA(Arg)  (cytosol)
   Genes: SA0564

10. L-Tyrosine:tRNA(Tyr) ligase (AMP-forming), EC 6.1.1.1
   ATP + L-Tyrosine + tRNA(Tyr) <=> AMP + Diphosphate + L-Tyrosyl-tRNA(Tyr)  (cytosol)
   Genes: SA1550

11. L-Phenylalanine:tRNA(Ala) ligase (AMP-forming), EC 6.1.1.20
   ATP + L-Phenylalanine + tRNA(Phe) <=> AMP + Diphosphate + L-Phenylalanyl-tRNA(Phe)  (cytosol)
   Genes: SA0985 or SA0986

12. L-Histidine:tRNA(His) ligase (AMP-forming), EC 6.1.1.21
   ATP + L-Histidine + tRNA(His) <=> AMP + Diphosphate + L-Histidyl-tRNA(His)  (cytosol)
   Genes: SA1457

13. L-Asparagine:tRNA(Asn) ligase (AMP-forming), EC 6.1.1.22
   ATP + L-Asparagine + tRNA(Asn) <=> AMP + Diphosphate + L-Asparaginyl-tRNA(Asn)  (cytosol)
   Genes: SA1287

14. L-Tryptophan -tRNA(Trp) ligase (AMP-forming), EC 6.1.1.2
   ATP + L-Tryptophan + tRNA(Trp) <=> AMP + Diphosphate + L-Tryptophanyl-tRNA(Trp)  (cytosol)
   Genes: SA0855

15. L-Threonine:tRNA(Thr) ligase (AMP-forming), EC 6.1.1.3
   ATP + L-Threonine + tRNA(Thr) <=> AMP + Diphosphate + L-Threonyl-tRNA(Thr)  (cytosol)
   Genes: SA1506

16. L-Leucine:tRNA(Leu) ligase (AMP-forming), EC 6.1.1.4
   ATP + L-Leucine + tRNA(Leu) <=> AMP + Diphosphate + L-Leucyl-tRNA  (cytosol)
   Genes: SA1579

17. L-Isoleucine:tRNA(Ile) ligase (AMP-forming), EC 6.1.1.5
   ATP + L-Isoleucine + tRNA(Ile) <=> AMP + Diphosphate + L-Isoleucyl-tRNA(Ile)  (cytosol)
   Genes: SA1036

18. L-Lysine:tRNALys ligase (AMP-forming), EC 6.1.1.6
   ATP + L-Lysine + tRNA(Lys) <=> AMP + Diphosphate + L-Lysyl-tRNA  (cytosol)
   Genes: SA0475

19. L-Alanine:tRNA(Ala) ligase (AMP-forming), EC 6.1.1.7
   ATP + L-Alanine + tRNA(Ala) <=> AMP + Diphosphate + L-Alanyl-tRNA  (cytosol)
   Genes: SA1446

20. L-Valine:tRNAVal ligase (AMP-forming), EC 6.1.1.9
   ATP + L-Valine + tRNA(Val) <=> AMP + Diphosphate + L-Valyl-tRNA(Val)  (cytosol)
   Genes: SA1488

Genes: SA1059, SA0448, SA0009, SA1456, SA1394, SA1106, SA0488, SA0486, SA0564, SA1550, SA0985, SA0986, SA1457, SA1287, SA0855, SA1506, SA1579, SA1036, SA0475, SA1446, SA1488